An enzyme

Reaction
  (1) S-adenosyl-L-methionine + erythromycin C = S-adenosyl-L-homocysteine + erythromycin A
  (2) S-adenosyl-L-methionine + erythromycin D = S-adenosyl-L-homocysteine + erythromycin B

Reactions in KEGG
  S-Adenosyl-L-methionine + Erythromycin C <=> S-Adenosyl-L-homocysteine + Erythromycin (R05520)
  S-Adenosyl-L-methionine + Erythromycin D <=> S-Adenosyl-L-homocysteine + Erythromycin B (R05532)

Substrates
  S-adenosyl-L-methionine; erythromycin C; erythromycin D

Products
  S-adenosyl-L-homocysteine; erythromycin A; erythromycin B

Pathways
  Biosynthesis of 12-, 14- and 16-membered macrolides (map00522)
  Metabolic pathways (map01100)
  Biosynthesis of secondary metabolites (map01110)

This enzyme is erythromycin 3''-O-methyltransferase.
EC 2.1.1.254
Class: Transferases > Transferring one-carbon groups > Methyltransferases
Systematic name: S-adenosyl-L-methionine:erythromycin C 3''-O-methyltransferase
Also called: EryG

Comment
  The enzyme methylates the 3 position of the mycarosyl moiety of erythromycin C, forming the most active form of the antibiotic, erythromycin A. It can also methylate the precursor erythromycin D, forming erythromycin B, which is then converted to erythromycin A by EC 1.14.13.154, erythromycin 12 hydroxylase.

Orthologs
  erythromycin 3''-O-methyltransferase (eryG, K14369)

History
  EC 2.1.1.254 created 2012

References
  Paulus TJ et al. Mutation and cloning of eryG, the structural gene for erythromycin O-methyltransferase from Saccharopolyspora erythraea, and expression of eryG in Escherichia coli. J Bacteriol 172:2541-6 (1990) PMID:2185226
  Summers RG et al. Sequencing and mutagenesis of genes from the erythromycin biosynthetic gene cluster of Saccharopolyspora erythraea that are involved in L-mycarose and D-desosamine production. Microbiology 143:3251-62 (1997) PMID:9353926
